Candidate Homo sapiens genes, from OCR of the figure and alias matching: MYD88, IRAK4, IRAK1, TRAF6

Caption: How the MyD88 pathway triggers the ubiquitylation of IRAK1. The interaction of IL-1 with its receptor leads to the formation of the Myddosome and the phosphorylation and activation of IRAK1. The interaction of IRAK1 with TRAF6 induces dimerisation of the RING domain of TRAF6, activating its E3 ligase function. IRAK1 also phosphorylates Pellino1 and Pellino2 converting them from inactive to active E3 ubiquitin ligases. In the presence of E1-activating enzyme and the E2-conjugating complex Ubc13-Uev1a, TRAF6 and Pellinos 1 and 2 both contribute to the formation of K63-Ub chains, which become attached to IRAK1 and other components of the Myddosome. One essential role of TRAF6 is to recruit LUBAC into the IL-1 signalling complex where it interacts with K63-Ub-substrates, such as IRAK1, to produce K63/M1-Ub-IRAK1. In the human cell lines we have studied, the expression of IRAK1 is essential for IL-1 signalling and the IRAK2 in these cells cannot compensate for the loss of IRAK1. Protein kinases are highlighted in red and E3 ligases in green
Paper: The role of hybrid ubiquitin chains in the MyD88 and other innate immune signalling pathways. Philip Cohen, et al. Cell Death Differ. 2017 Jul;24(7):1153-1159. PMC5520163, F1
Pathway figure: How the MyD88 pathway triggers the ubiquitylation of IRAK1
